# CDC25B
Organism: Homo sapiens
Identifier: P30305
Protein name: M-phase inducer phosphatase 2

Regulation collected from pathway and interaction resources:
1. CDK1 (Cyclin-dependent kinase 1) activates CDC25B [ACSN, HPRD, Kinexus, NetworKIN, PhosphoPoint, PhosphoSite, RLIMS-P, SIGNOR, Wang, iPTMnet, phosphoELM; PMID 1075565, 12124778, 15279786, 15917306, 17303408, 17568790, 17660363, 18073536, 18590585, 18786381, 19652693, 7575488, 12107172, 8440392, 9141461, 9268380, 9585407, 9733650, 12766774, 17570479, 20801879, 21640712]
2. CHEK1 (Serine/threonine-protein kinase Chk1) inhibits CDC25B [ACSN, DIP, HPRD, KEGG, KEGG-MEDICUS, Kinexus, PhosphoPoint, PhosphoSite, REACH, RLIMS-P, SIGNOR, SPIKE, Sparser, Wang, iPTMnet, phosphoELM; PMID 15459660, 15798197, 17102137, 17116885, 17296725, 17384638, 17568790, 17582221, 18677104, 19793801, 20126263, 9278511, 17003105, 21091437, 24503238, 27038604, 33398005, 35017636, 16314342]
3. BTRC (F-box/WD repeat-containing protein 1A) acts on CDC25B [ACSN, BioGRID, HINT; PMID 11900249, 12648680, 15459660, 15703371, 16697054, 17884153, 18931676, 19270156, 19622404, 19686080, 19809470, 19847258, 15845771, 21807946, 33961781]
4. FBXW11 (F-box/WD repeat-containing protein 11) acts on CDC25B [ACSN, HINT; PMID 11900249, 12648680, 15459660, 15703371, 16697054, 17884153, 18931676, 19270156, 19622404, 19686080, 19809470, 19847258, 19615732, 21807946, 33961781]
5. CCNB1 (G2/mitotic-specific cyclin-B1) acts on CDC25B [ACSN; PMID 1075565, 12124778, 15279786, 15917306, 17303408, 17568790, 17660363, 18073536, 18590585, 18786381, 19652693, 7575488]
6. MAPKAPK2 (MAP kinase-activated protein kinase 2) inhibits CDC25B [HPRD, Kinexus, PhosphoPoint, PhosphoSite, REACH, RLIMS-P, SPIKE, Sparser, Wang, iPTMnet, phosphoELM; PMID 12400006, 15128871, 15150265, 15629715, 15908796, 16861915, 21558810, 16488126, 19230643, 20932473, 25993413]
7. AURKA (Aurora kinase A) activates CDC25B [ACSN, HPRD, HPRD-phos, Kinexus, NCI-PID, PhosphoPoint, PhosphoSite, REACH, RLIMS-P, SIGNOR, SPIKE, Sparser, Wang, dbPTM, iPTMnet, phosphoELM; PMID 19075565, 20011137, 15128871, 12400006, 16082213, 22451695, 19836940, 22864622, 33451333]
8. MELK (Maternal embryonic leucine zipper kinase) activates (majority of sources) or inhibits CDC25B [HPRD, Kinexus, PhosphoPoint, PhosphoSite, REACH, SIGNOR, dbPTM, iPTMnet, phosphoELM; PMID 12400006, 15629715, 15908796, 11333986, 20801879, 26140595, 24885567]
9. CHEK2 (Serine/threonine-protein kinase Chk2) inhibits CDC25B [ACSN, KEGG-MEDICUS, Wang; PMID 15459660, 15810020, 17464182, 17568790, 18566216, 20126263]
10. MAPK14 (Mitogen-activated protein kinase 14) inhibits CDC25B [HPRD, KEGG, Kinexus, NetworKIN, PhosphoPoint, SPIKE, Wang, dbPTM, iPTMnet; PMID 15629715, 16851915, 17570479, 19638579, 11333986, 12400006]
11. FOXM1 (Forkhead box protein M1) activates CDC25B [InnateDB, SPIKE, Wang; PMID 15024056, 12482952, 15689977, 16314512, 20823107]
12. PLK1 (Serine/threonine-protein kinase PLK1) activates CDC25B [ACSN, KEGG, PhosphoSite, SIGNOR, Wang, iPTMnet; PMID 18931676, 19270156, 19622404, 19686080, 21640712]
13. PEG3 (Paternally-expressed gene 3 protein) acts on CDC25B [REACH, RLIMS-P, Sparser, phosphoELM; PMID 12400006, 15128871, 15908796]
14. MAPK8 (Mitogen-activated protein kinase 8) inhibits CDC25B [PhosphoSite, SIGNOR, SPIKE, iPTMnet; PMID 19638579, 21807946]
15. MARK3 (MAP/microtubule affinity-regulating kinase 3) activates (majority of sources) or inhibits CDC25B [REACH, SIGNOR, Sparser; PMID 11790561, 35017636]
16. AKT1 (RAC-alpha serine/threonine-protein kinase) acts on CDC25B [RLIMS-P, iPTMnet; PMID 14630392]
17. BRSK1 (Serine/threonine-protein kinase BRSK1) inhibits CDC25B [HPRD, PhosphoPoint, PhosphoSite, SIGNOR, iPTMnet, phosphoELM; PMID 15150265]
18. BRSK2 (Serine/threonine-protein kinase BRSK2) acts on CDC25B [HPRD, PhosphoPoint; PMID 15150265]
19. BTRC+CUL1+SKP1 complex inhibits CDC25B [SIGNOR; PMID 21807946]
20. CCNB1+CDK1 complex activates CDC25B [SIGNOR; PMID 12107172]
21. CDC14A (Dual specificity protein phosphatase CDC14A) inhibits CDC25B [DEPOD, SIGNOR; PMID 20956543]
22. CDC14B (Dual specificity protein phosphatase CDC14B) acts on CDC25B [DEPOD; PMID 21379580]
23. CSNK2A1 (Casein kinase II subunit alpha) activates CDC25B [HPRD, HPRD-phos, Kinexus, PhosphoNetworks, PhosphoPoint, PhosphoSite, SIGNOR, iPTMnet, phosphoELM; PMID 12527891]
24. CSNK2A1+CSNK2B complex activates CDC25B [SPIKE; PMID 15940255]
25. CSNK2A2 (Casein kinase II subunit alpha') acts on CDC25B [HPRD, PhosphoPoint, PhosphoSite, phosphoELM; PMID 12527891]
26. MAPK9 (Mitogen-activated protein kinase 9) inhibits CDC25B [SPIKE; PMID 19638579]
27. NFYA+NFYB+NFYC complex activates CDC25B [SPIKE; PMID 17289878]
28. PCSK7 (Proprotein convertase subtilisin/kexin type 7) inhibits CDC25B [SIGNOR; PMID 11333986]
29. PKN2 (Serine/threonine-protein kinase N2) activates CDC25B [SPIKE; PMID 17332740]
30. PRKACA (cAMP-dependent protein kinase catalytic subunit alpha) acts on CDC25B [Sparser, iPTMnet; PMID 27038604]
31. RAF1 (RAF proto-oncogene serine/threonine-protein kinase) acts on CDC25B [DIP, PhosphoPoint; PMID 7744247]
32. RPS6KA1 (Ribosomal protein S6 kinase alpha-1) activates CDC25B [HPRD, PhosphoSite, SIGNOR, iPTMnet, phosphoELM; PMID 23708659]
33. Signalling regulators without a cited paper, each inhibits CDC25B: MAPK11 [PhosphoSite, Wang, iPTMnet, phosphoELM]
34. Signalling regulators without a cited paper, each activates CDC25B: MAPK12, MAPK13 [Wang]
35. TP53 (Cellular tumor antigen p53) represses transcription of CDC25B [ExTRI, GEREDB, HTRI, HTRIdb, DoRothEA confidence D; PMID 20176018, 21242964, 23160377]
36. SP1 (Transcription factor Sp1) induces transcription of CDC25B [ExTRI, TFactS; PMID 21242964, 23160377]
37. AR (Androgen receptor) regulates transcription of CDC25B [HTRIdb; PMID 20610535]
38. FOXM1 (Forkhead box protein M1) induces transcription of CDC25B [ReMap, TFe, TRRUST, DoRothEA confidence A; PMID 19276163]
39. FOXP3 (Forkhead box protein P3) regulates transcription of CDC25B [HTRIdb; PMID 20554955]
40. Transcription factors without a cited paper, each induces transcription of CDC25B: SP3 [TFactS]
41. hsa-let-7b-5p targets the mRNA of CDC25B [miRTarBase; PMID 31696971]
42. hsa-miR-148a targets the mRNA of CDC25B [miRTarBase; PMID 21709669]
43. hsa-miR-204-5p targets the mRNA of CDC25B [miRecords; PMID 20369013]
44. Phosphorylation at Ser50 by CDK1 [PhosphoSite, RLIMS-P; PMID 21640712]; PLK1 [PhosphoSite]
45. Phosphorylation at Thr58 by PLK1 [PhosphoSite]
46. Phosphorylation at Ser101 by MAPK8 [PhosphoSite, SIGNOR; PMID 21807946]
47. Phosphorylation at Ser103 by MAPK8 [PhosphoSite, SIGNOR; PMID 21807946]
48. Phosphorylation at Ser115 by MAPK8 [PhosphoSite]
49. Phosphorylation at Ser117 by MAPK8 [PhosphoSite]
50. Phosphorylation at Thr127 by PLK1 [PhosphoSite]
51. Phosphorylation at Ser146 by CDK1 [KEA, PhosphoSite; PMID 12107172]
52. Phosphorylation at Ser160 by CDK1 [HPRD, KEA, PhosphoSite, SIGNOR, phosphoELM; PMID 12107172, 17570479]; CCNB1 [SIGNOR; PMID 12107172]
53. Phosphorylation at Thr167 by PLK1 [PhosphoSite]
54. Phosphorylation at Ser169 by MAPKAPK2 [KEA, PhosphoSite, REACH, phosphoELM; PMID 15908796, 16861915]; MELK [KEA, PhosphoSite, SIGNOR, dbPTM, phosphoELM; PMID 15908796]; PEG3 [KEA, REACH, RLIMS-P, Sparser; PMID 15908796]
55. Phosphorylation at Ser172 by CSNK2A1 [HPRD, KEA; PMID 12527891]; CSNK2A2 [KEA; PMID 12527891]
56. Phosphorylation at Ser173 by CSNK2A1 [HPRD, KEA; PMID 12527891]; CSNK2A2 [KEA; PMID 12527891]
57. Phosphorylation at Ser186 by CSNK2A1 [HPRD, KEA, PhosphoSite, SIGNOR, phosphoELM; PMID 12527891]; CSNK2A2 [HPRD, KEA, PhosphoSite, phosphoELM; PMID 12527891]
58. Phosphorylation at Ser187 by CSNK2A1 [HPRD, KEA, PhosphoNetworks, PhosphoSite, SIGNOR, phosphoELM; PMID 12527891]; CSNK2A2 [HPRD, KEA, PhosphoSite, phosphoELM; PMID 12527891]
59. Phosphorylation at Ser209 by PLK1 [PhosphoSite]
60. Phosphorylation at Ser219 by MELK [SIGNOR; PMID 12400006]
61. Phosphorylation at Ser230 by CHEK1 [KEA, PhosphoSite, REACH, RLIMS-P, SIGNOR, Sparser, phosphoELM; PMID 17003105, 21091437, 27038604]
62. Phosphorylation at Ser249 by MAPK14 [KEA; PMID 16851915]; MAPK11 [PhosphoSite, phosphoELM]
63. Phosphorylation at Thr265 by PLK1 [PhosphoSite]
64. Phosphorylation at Ser280 by MELK [KEA; PMID 12400006]
65. Phosphorylation at Ser282 by MAPKAPK2 [KEA; PMID 12400006, 15629715]
66. Phosphorylation at Ser291 by PLK1 [PhosphoSite]
67. Phosphorylation at Ser307 by MELK [KEA; PMID 12400006]; CDK1 [PhosphoSite]
68. Phosphorylation at Ser309 by MAPKAPK2 [KEA; PMID 12400006, 15629715]
69. Phosphorylation at Ser312 by AURKA [HPRD, KEA; PMID 15128871, 12400006]
70. Phosphorylation at Ser321 by CDK1 [HPRD, KEA, PhosphoSite, RLIMS-P, SIGNOR; PMID 12766774, 20801879]; MELK [HPRD, KEA, PhosphoSite; PMID 12400006]
71. Phosphorylation at Ser323 by MAPKAPK2 [KEA, PhosphoSite, REACH, Sparser, phosphoELM; PMID 12400006, 15629715, 16488126, 19230643, 20932473, 25993413]; MELK [KEA, PhosphoSite, REACH, dbPTM, phosphoELM; PMID 15629715, 24885567, 11333986, 12400006]; MAPK14 [KEA, PhosphoSite, REACH, dbPTM, phosphoELM; PMID 15629715, 24885567, 11333986, 12400006]; MARK3 [REACH, SIGNOR, Sparser; PMID 11790561, 35017636]
72. Phosphorylation at Ser334 by BRSK1 [KEA; PMID 15150265]
73. Phosphorylation at Ser339 by AURKA [HPRD, KEA; PMID 15128871, 12400006]
74. Phosphorylation at Ser353 by AURKA [HPRD, KEA, NCI-PID, PhosphoSite, REACH, RLIMS-P, SIGNOR, Sparser, dbPTM, phosphoELM; PMID 15128871, 12400006, 16082213, 19836940, 22451695, 22864622, 33451333]; MAPKAPK2 [HPRD, KEA, PhosphoSite, RLIMS-P, phosphoELM; PMID 15128871, 16861915]; PEG3 [KEA; PMID 12400006, 15128871]; RPS6KA1 [HPRD, PhosphoSite, SIGNOR, phosphoELM; PMID 23708659]; PLK1 [PhosphoSite]
75. Phosphorylation at Thr355 by RPS6KA1 [HPRD, PhosphoSite, SIGNOR, phosphoELM; PMID 23708659]
76. Phosphorylation at Ser361 by BRSK1 [KEA; PMID 15150265]
77. Phosphorylation at Ser375 by MAPKAPK2 [HPRD, KEA, PhosphoSite, phosphoELM; PMID 15150265]; BRSK1 [HPRD, KEA, PhosphoSite, SIGNOR, phosphoELM; PMID 15150265]; MAPK14 [dbPTM; PMID 11333986]; PLK1 [PhosphoSite]
78. Phosphorylation at Ser397 by PLK1 [PhosphoSite]
79. Phosphorylation at Thr404 by PLK1 [PhosphoSite]
80. Phosphorylation at Ser465 by PLK1 [PhosphoSite]
81. Phosphorylation at Ser513 by PLK1 [PhosphoSite]
82. Phosphorylation at Ser563 by CHEK1 [KEA, PhosphoSite, REACH, Sparser; PMID 17003105, 27038604]
83. Binding partners, no direction known: AR [HPRD, NetPath, SPIKE, Wang; PMID 12569365, 16713569]; CSNK2B [HPRD, SPIKE; PMID 12527891, 16713569]; ESR1 [HPRD, Lit-BM-17; PMID 11689696]; SFN [DOMINO, HINT, HPRD, IntAct, SPIKE; PMID 15173315, 16672277, 36931259]; YWHAB [DIP, DOMINO, HINT, HPRD, IntAct, LMPID, Lit-BM-17, MPPI, SPIKE, Wang; PMID 7644510, 15173315, 10713667, 16672277, 21558810, 26496610, 33961781, 17292828, 12871587, 20801879]; YWHAE [DIP, DOMINO, HINT, HPRD, IntAct, LMPID, Lit-BM-17, SPIKE, Wang; PMID 7644510, 15173315, 10713667, 35271311, 12871587, 36931259, 20801879]; YWHAG [HINT, IntAct, Wang; PMID 16672277, 26496610, 33961781, 36931259]; YWHAH [HINT, HPRD, IntAct, Lit-BM-17, MPPI, SPIKE, Wang; PMID 10713667, 16672277, 26496610, 33961781, 36931259]; YWHAQ [HINT, HPRD, KEGG, SPIKE, Wang; PMID 10713667, 15629715, 26496610, 33961781, 16713569]; YWHAZ [DOMINO, HINT, HPRD, IntAct, LMPID, Lit-BM-17, MPPI, SPIKE, Wang; PMID 12764136, 10713667, 12766774, 15629715, 16672277, 26496610, 33961781, 35271311, 17292828, 8601312]

Intercellular roles and location: intracellular
NetPath pathways: Androgen receptor (AR)